GACAT1 (Homo sapiens): relations recorded in Comparative Toxicogenomics Database

GACAT1 is affected by aflatoxin B1 [PMID 30157460].